Organism: Danio rerio
Source: miRTarBase
Content: experimentally tested microRNA to target interactions; genes are those of the organism named

Repressed targets with strong evidence (1):
- pdgfra (platelet-derived growth factor receptor, alpha polypeptide): GFP reporter assay, Western blot (site GAGCUAUAAAGAAAACCACUA); PMID 18264099

Weak evidence from In situ hybridization, qRT-PCR, PMID 24751937 (1):
prkaa2

microRNA: dre-miR-140-5p
